Regulon: CzrA regulon
Species: Clostridium novyi NT
Database: RegPrecise 3
Biological process: Zinc resistance; Nickel resistance; Copper resistance; Cobalt resistance; Cadmium resistance
Effector: Zinc ion, (Zn2+); Silver ion, (Ag+); Nickel ion, (Ni2+); Copper ion, (Cu2+); Cobalt ion, (Co2+); Cadmium, ion (Cd2+)
Regulator family: ArsR
Regulator locus tag: NT01CX_1198
Regulog: CzrA - Clostridia-1
Regulator type: Transcription factor
Regulation mode: repressor
Size: 2 genes in 1 operons
Method: comparative genomics reconstruction; positions are relative to the first gene's start codon

Regulated operons:
Operon czrA-cadA
  Site: CATATGAATATATGTTCAAATG at -35 (score 7.1)
  czrA (NT01CX_1198): Transcriptional repressor of multiple metal-sensing, ArsR family
  cadA (NT01CX_1199): Cadmium-transporting ATPase (EC 3.6.3.3)
